Reaction: adenosine 3',5'-bisphosphate (MNXM1103458) + 2-methoxy-17beta-estradiol 3-sulfate (MNXM9854) = 3'-phosphoadenylyl sulfate (MNXM1104555) + 2-methoxy-17beta-estradiol (MNXM736913)
Mass and charge balanced.
Compounds:
- adenosine 3',5'-bisphosphate (MNXM1103458; chebi:58343), C10H11N5O10P2, charge -4, SMILES NC1=NC=NC2=C1N=CN2[C@@H]1O[C@H](COP(=O)([O-])[O-])[C@@H](OP(=O)([O-])[O-])[C@H]1O
- 2-methoxy-17beta-estradiol 3-sulfate (MNXM9854; chebi:1188), C19H26O6S, charge 0, SMILES COC1=CC2=C(C=C1OS(=O)(=O)O)CC[C@@H]1[C@@H]2CC[C@]2(C)[C@@H](O)CC[C@@H]12
- 3'-phosphoadenylyl sulfate (MNXM1104555; chebi:58339), C10H11N5O13P2S, charge -4, SMILES NC1=NC=NC2=C1N=CN2[C@@H]1O[C@H](COP(=O)([O-])OS(=O)(=O)[O-])[C@@H](OP(=O)([O-])[O-])[C@H]1O
- 2-methoxy-17beta-estradiol (MNXM736913; chebi:28955), C19H26O3, charge 0, SMILES COC1=CC2=C(C=C1O)CC[C@@H]1[C@@H]2CC[C@]2(C)[C@@H](O)CC[C@@H]12

The same reaction in each source database:
- KEGG: 3'-Phosphoadenylyl sulfate + 2-Methoxy-17beta-estradiol <=> Adenosine 3',5'-bisphosphate + 2-Methoxyestradiol-17beta 3-sulfate
- ModelSEED: 3-phosphoadenylylsulfate + 2-Methoxyestradiol-17beta = Adenosine 3-5-bisphosphate + H+ + 2-Methoxyestradiol-17beta 3-sulfate

Names: 3'-phosphoadenylylsulfate:phenolic-steroid sulfotransferase; 3'-Phosphoadenylylsulfate:phenolic-steroid sulfotransferase; R00537; steroid sulfotransferase
EC numbers: 2.8.2.15 (steroid sulfotransferase)
Source identifiers: KEGG R00537, ModelSEED rxn00387
MetaNetX MNXR106569
